Time course of the effect of VCD on the KIT signaling pathway
4-Vinylcyclohexene Diepoxide: A Model Chemical for Ovotoxicity. Connie J. Kappeler, et al. Syst Biol Reprod Med. ;58(1):57-62. PMC3307534, Figure 5

Time course of the effect of VCD on the KIT signaling pathway. mRNA and protein samples were examined from neonatal rat ovaries ± VCD (30 μM) on days 2, 4, 6, and 8 of culture. Relative to controls, two days of VCD exposure decreased post-translational events (phosphorylation of KIT and AKT). Relative to controls, four days of VCD exposure decreased in mRNA encoding KIT, along with a decrease in AKT mRNA (post-transcriptional effects). Relative to controls, six days of VCD exposure increased in mRNA encoding KITLG and caused small follicle loss.

Possible Homo sapiens genes, matched automatically to the figure's text: KIT, AKT1, AKT2, AKT3, KITLG
